GET complex
Organism: Saccharomyces cerevisiae S288C
Complex Portal accession: CPX-956
Also called: Golgi to ER Traffic complex; GET insertase complex
Assembly: Heterohexamer

Required for the post-translational delivery of tail-anchored (TA) proteins to the endoplasmic reticulum. GET1 and GET2 act as a membrane receptor for soluble GET3, which recognizes and selectively binds the transmembrane domain of TA proteins in the cytosol, delivered to it by the GET4-GET5 transmembrane domain recognition complex (CPX-1861). Cooperates with the HDEL receptor ERD2 (P18414) to mediate the ATP-dependent retrieval of resident endoplasmic reticulum proteins that contain a C-terminal HDEL retention signal from the Golgi to the endoplasmic reticulum.

Properties: In the cytoplasm, the TA protein interacts with the closed ADP-bound form of the GET3 dimer, which encloses the substrate transmembrane domain within a hydrophobic groove. GET3 then first binds to the flexible cytoplasmic domain of GET from a pair of GET1/GET2 heterodimers, and subsequently to the GET1-cytoplasmic domains which drives the formation of a GET1/GET2 membrane heterotetramer stabilized by phosphatidylinositol binding at the heterotetramer interface. Binding to GET1 stabilizes the open form of the GET3 dimer, leading to nucleotide release and disruption of the substrate binding site. A short GET2 cytoplasmic alpha helix guides the substrate transmembrane domain towards the bilayer, interactions between the substrate C-terminus and the hydrophilic groove of GET1 then enables insertion into the membrane.

Gene Ontology: endoplasmic reticulum membrane (GO:0005789); GET complex (GO:0043529); protein insertion into ER membrane (GO:0045048); ATP binding (GO:0005524); ATPase activity (GO:0016887); membrane insertase activity (GO:0032977)

Components:
- zinc(2+) (CHEBI:29105), 1 copy
- GET2 (Golgi to ER traffic protein 2, UniProt P40056), 2 copies
- GET1 (Golgi to ER traffic protein 1, UniProt P53192), 2 copies
- GET3 (ATPase GET3, UniProt Q12154), 2 copies

EC: 3.6
PDB structures: 3SJD, 3ZS9
EMDB maps: EMD-11607
Evidence: physical interaction evidence used in manual assertion (ECO:0000353); intact:EBI-15941383
References: PMID 16269340, PMID 21866104, PMID 32910895